Reaction: a linoleate-containing triacyl-sn-glycerol (MNXM732990) + N-(30-hydroxytriacontanoyl)-sphinganine (MNXM819353) = a diacyl-sn-glycerol (MNXM743878) + ceramide E(C30:0)OdS(C18:0) (MNXM819354)
Not balanced or not checked.

The same reaction in each source database:
- MetaCyc: a linoleate-containing triacyl-sn-glycerol + N-(30-hydroxytriacontanoyl)-sphinganine => ceramide E(C30:0)OdS(C18:0) + a diacyl-sn-glycerol

Names: omega-hydroxyceramide transacylase
EC numbers: 2.3.1.296 (omega-hydroxyceramide transacylase)
Source identifiers: MetaCyc RXN-20388
MetaNetX MNXR164778
